NRSN2 (neurensin 2)
Signalling relations curated in SPIKE. Organism: Homo sapiens.

- Interacts with: ANKZF1 (Y2H) [PMID 16169070, 17145710]; GOLM1 (Y2H) [PMID 16169070, 17145710]